Map7 (MGI:MGI:1328328)
Organism: Mus musculus
Type: Gene Ontology causal activity model

Annotated activities:
- Map7 acts causally upstream of or within organ growth (occurs in epididymis) [PMID 10837026]
- Map7 acts causally upstream of or within microtubule bundle formation (occurs in Sertoli cell) [PMID 10837026]
- Map7 acts causally upstream of or within germ cell development (results in development of germ cell) [PMID 10837026]
- Map7 acts causally upstream of or within organ growth (occurs in testis) [PMID 10837026]
- Map7 acts causally upstream of or within nucleus organization (occurs in spermatid) [PMID 10837026]
- Map7 acts causally upstream of or within homeostasis of number of cells (acts on population of germ cell) [PMID 10837026]
- Map7 acts causally upstream of or within Leydig cell differentiation (results in acquisition of features of Leydig cell) [PMID 10837026]
- Map7 acts causally upstream of or within cell morphogenesis [PMID 10837026]
- Map7 acts causally upstream of or within spermatogenesis [PMID 10837026]
- Map7 acts causally upstream of or within organ growth (occurs in seminiferous tubule) [PMID 10837026]
- Map7 acts causally upstream of or within fertilization [PMID 10837026]
- Map7 acts causally upstream of or within response to retinoic acid (occurs in stem cell) [PMID 10837026]
- Map7 acts causally upstream of or within Sertoli cell development (results in development of Sertoli cell) [PMID 10837026]
- Map7 acts causally upstream of or within response to osmotic stress [PMID 14517216]
- Map7 acts causally upstream of or within glycosphingolipid metabolic process (occurs in testis) [PMID 18308723]
- Map7 acts causally upstream of or within cell population proliferation (acts on population of Leydig cell) [PMID 10837026]
- Map7 has protein binding; input Trpv4 [PMID 14517216]
Other statements:
- Map7 (located in plasma membrane) [PMID 14517216]